MNXR170905: ATP:cytidine 5'-diphosphoramidate 3'-phosphotransferase

Reaction: H(+) (MNXM1) + ADP (MNXM40333) + cytidine 3'-phospho-5'-diphosphoramidate (MNXM746506) = ATP (MNXM3) + cytidine 5'-diphosphoramidate (MNXM746504)
Mass and charge balanced.
EC numbers: 2.7.1.224 (cytidine diphosphoramidate kinase)

The same reaction in each source database:
- KEGG R12246 (ATP:cytidine 5'-diphosphoramidate 3'-phosphotransferase): ATP + Cytidine 5'-diphosphoramidate <=> ADP + Cytidine 3'-phospho-5'-diphosphoramidate
- MetaCyc RXN-20029: ATP + cytidine 5'-diphosphoramidate => ADP + cytidine 3'-phospho-5'-diphosphoramidate + H+
- Rhea 57316: cytidine 5'-diphosphoramidate + ATP = cytidine 3'-phospho-5'-diphosphoramidate + ADP + H(+)
